Curated chemical-gene interactions, Comparative Toxicogenomics Database (part 2 of 13)
Organism: Mus musculus

- [the compound co-treated with [APOE protein affects the susceptibility to Dietary Fats]] affects the expression of LPL mRNA (PMID 39047806)
- [the compound co-treated with [APOE protein affects the susceptibility to Dietary Fats]] affects the expression of LY6C1 mRNA (PMID 39047806)
- [the compound co-treated with [APOE protein affects the susceptibility to Dietary Fats]] affects the expression of LY6G mRNA (PMID 39047806)
- [the compound co-treated with [APOE protein affects the susceptibility to Dietary Fats]] affects the expression of PCK2 protein (PMID 39047806)
- [the compound co-treated with [APOE protein affects the susceptibility to Dietary Fats]] affects the expression of PNPLA2 protein (PMID 39047806)
- [the compound co-treated with [APOE protein affects the susceptibility to Dietary Fats]] affects the expression of PPARA mRNA (PMID 39047806)
- [the compound co-treated with [APOE protein affects the susceptibility to Dietary Fats]] affects the expression of PPARA protein (PMID 39047806)
- [the compound co-treated with [APOE protein affects the susceptibility to Dietary Fats]] affects the expression of PPARG mRNA (PMID 39047806)
- [the compound co-treated with [APOE protein affects the susceptibility to Dietary Fats]] affects the expression of SREBF1 mRNA (PMID 39047806)
- [the compound co-treated with [APOE protein affects the susceptibility to Dietary Fats]] affects the expression of TGFB1 mRNA (PMID 39047806)
- [the compound co-treated with [APOE protein affects the susceptibility to Dietary Fats]] affects the expression of TNF mRNA (PMID 39047806)
- [the compound co-treated with [APOE protein affects the susceptibility to Dietary Fats]] affects the phosphorylation of GSK3B protein (PMID 39047806)
- 5-Methoxypsoralen inhibits the reaction [the compound results in increased expression of APP protein modified form] (PMID 34428446)
- Alendronate inhibits the reaction [the compound results in increased expression of APP protein] (PMID 30481507)
- Donepezil inhibits the reaction [the compound results in increased expression of APP protein] (PMID 30481507)
- Tadalafil inhibits the reaction [the compound results in increased expression of APP protein modified form] (PMID 34428446)
- [the compound co-treated with Diethylhexyl Phthalate] results in decreased expression of AQP12 mRNA (PMID 31606821)
- [the compound co-treated with Diethylhexyl Phthalate] results in decreased expression of ARFGEF3 mRNA (PMID 31606821)
- AM6545 inhibits the reaction [the compound results in decreased expression of ARG1 mRNA] (PMID 30184259)
- ARG1 gene mutant form inhibits the reaction [the compound results in increased expression of GLB1 protein] (PMID 29673160)
- [NTN1 protein co-treated with the compound] results in increased expression of ARG1 protein (PMID 29059224)
- Perindopril inhibits the reaction [AM6545 inhibits the reaction [the compound results in decreased expression of ARG1 mRNA]] (PMID 30184259)
- [the compound co-treated with Diethylhexyl Phthalate] results in decreased expression of ASNS mRNA (PMID 31606821)
- [Huang Qi co-treated with Coptidis rhizoma extract co-treated with Aconitic Acid co-treated with Centella asiatica extract] inhibits the reaction [[the compound co-treated with NG-Nitroarginine Methyl Ester] results in decreased expression of ATF3 mRNA] (PMID 38282657)
- [Huang Qi co-treated with Coptidis rhizoma extract co-treated with Aconitic Acid co-treated with Centella asiatica extract] inhibits the reaction [[the compound co-treated with NG-Nitroarginine Methyl Ester] results in decreased expression of ATF3 protein] (PMID 38282657)
- [the compound co-treated with NG-Nitroarginine Methyl Ester] results in decreased expression of ATF3 mRNA (PMID 38282657)
- [the compound co-treated with NG-Nitroarginine Methyl Ester] results in decreased expression of ATF3 protein (PMID 38282657)
- [Dietary Fats co-treated with the compound] results in increased expression of ATF4 mRNA (PMID 33812996)
- ginsenoside Rg3 inhibits the reaction [[the compound co-treated with Dietary Fats] results in increased expression of ATF4 protein] (PMID 39579577)
- NUS1 protein inhibits the reaction [[Dietary Fats co-treated with the compound] results in increased expression of ATF4 mRNA] (PMID 33812996)
- [the compound co-treated with Dietary Fats] results in increased expression of ATF4 protein (PMID 39579577)
- sulforaphane inhibits the reaction [the compound results in increased expression of ATF4 protein] (PMID 24967692)
- [Dietary Fats co-treated with the compound] results in increased expression of ATF6 mRNA (PMID 33812996)
- linderalactone inhibits the reaction [the compound results in increased expression of ATF6 protein] (PMID 37757635)
- NUS1 protein inhibits the reaction [[Dietary Fats co-treated with the compound] results in increased expression of ATF6 mRNA] (PMID 33812996)
- [bisphenol A co-treated with the compound] results in decreased expression of ATP2A2 mRNA (PMID 29935216)
- [Ethinyl Estradiol co-treated with the compound] results in decreased expression of ATP2A2 mRNA (PMID 29935216)
- [octylphenol co-treated with the compound] results in decreased expression of ATP2A2 mRNA (PMID 29935216)
- [the compound co-treated with bisphenol A] results in decreased expression of ATP2A3 mRNA (PMID 29935216)
- [the compound co-treated with octylphenol] results in decreased expression of ATP2A3 mRNA (PMID 29935216)
- [the compound co-treated with bisphenol A] results in increased expression of ATP2B1 mRNA (PMID 29935216)
- [the compound co-treated with octylphenol] results in increased expression of ATP2B1 mRNA (PMID 29935216)
- [the compound co-treated with Diethylhexyl Phthalate] results in decreased expression of ATP6V1B1 mRNA (PMID 31606821)
- ATP7A gene mutant form promotes the reaction [the compound results in increased chemical synthesis of Superoxides] (PMID 23884884)
- ATP7A protein inhibits the reaction [the compound results in increased chemical synthesis of Superoxides] (PMID 23884884)
- INS protein inhibits the reaction [the compound results in decreased expression of ATP7A protein] (PMID 23884884)
- Diethylhexyl Phthalate promotes the reaction [[the compound co-treated with Dietary Fats co-treated with Dietary Sugars] results in increased expression of AVP mRNA] (PMID 32303808)
- [the compound co-treated with Dietary Fats co-treated with Dietary Sugars] results in increased expression of AVP mRNA (PMID 32303808)
- Metformin inhibits the reaction [the compound results in increased expression of B2M protein] (PMID 34649470)
- phillyrin inhibits the reaction [the compound results in increased expression of B2M protein] (PMID 34649470)
- [Dietary Fats co-treated with the compound] results in decreased expression of BAAT mRNA (PMID 29382564)
- Alendronate inhibits the reaction [the compound results in increased expression of BACE1 protein] (PMID 30481507)
- Donepezil inhibits the reaction [the compound results in increased expression of BACE1 protein] (PMID 30481507)
- CEBPB protein inhibits the reaction [the compound results in increased expression of BAX protein] (PMID 29266779)
- Diethylhexyl Phthalate promotes the reaction [[the compound co-treated with Dietary Fats] results in increased expression of BAX protein] (PMID 33484791)
- ginsenoside Rg3 inhibits the reaction [[the compound co-treated with Dietary Fats] results in increased expression of BAX protein] (PMID 39579577)
- IGF1 protein inhibits the reaction [the compound results in increased expression of BAX protein] (PMID 11375343)
- Metformin inhibits the reaction [the compound results in increased expression of BAX protein] (PMID 34649470)
- montelukast inhibits the reaction [the compound results in increased expression of BAX protein] (PMID 27702591)
- phillyrin inhibits the reaction [the compound results in increased expression of BAX protein] (PMID 34649470)
- scutellarin inhibits the reaction [[the compound co-treated with Dietary Fats] results in increased expression of BAX mRNA] (PMID 34610774)
- scutellarin inhibits the reaction [[the compound co-treated with Dietary Fats] results in increased expression of BAX protein] (PMID 34610774)
- [the compound co-treated with Dietary Fats] results in increased expression of BAX mRNA (PMID 34610774)
- [the compound co-treated with Dietary Fats] results in increased expression of BAX protein (PMID 33484791, 34610774, 39579577)
- sulforaphane inhibits the reaction [the compound results in increased expression of BAX protein] (PMID 24967692)
- Valsartan inhibits the reaction [the compound results in increased expression of BAX protein] (PMID 29266779)
- Acetylcysteine inhibits the reaction [the compound results in increased activity of BCHE protein] (PMID 27087133)
- AM 251 inhibits the reaction [the compound results in decreased expression of BCL2 protein] (PMID 26967640)
- bisphenol A promotes the reaction [the compound results in decreased expression of BCL2 protein] (PMID 24781736)
- CEBPB protein inhibits the reaction [the compound results in decreased expression of BCL2 protein] (PMID 29266779)
- CNR1 protein promotes the reaction [the compound results in decreased expression of BCL2 protein] (PMID 26967640)
- [Diethylhexyl Phthalate co-treated with the compound co-treated with Dietary Fats] results in decreased expression of BCL2 protein (PMID 33484791)
- Ethinyl Estradiol promotes the reaction [the compound results in decreased expression of BCL2 protein] (PMID 24781736)
- ginsenoside Rg3 inhibits the reaction [[the compound co-treated with Dietary Fats] results in decreased expression of BCL2 protein] (PMID 39579577)
- linderalactone inhibits the reaction [the compound results in decreased expression of BCL2 protein] (PMID 37757635)
- Metformin inhibits the reaction [the compound results in decreased expression of BCL2 protein] (PMID 34649470)
- montelukast inhibits the reaction [the compound results in decreased expression of BCL2 protein] (PMID 27702591)
- octylphenol promotes the reaction [the compound results in decreased expression of BCL2 protein] (PMID 24781736)
- phillyrin inhibits the reaction [the compound results in decreased expression of BCL2 protein] (PMID 34649470)
- scutellarin inhibits the reaction [[the compound co-treated with Dietary Fats] results in decreased expression of BCL2 mRNA] (PMID 34610774)
- scutellarin inhibits the reaction [[the compound co-treated with Dietary Fats] results in decreased expression of BCL2 protein] (PMID 34610774)
- [the compound co-treated with arachidonyl-2-chloroethylamide] results in increased expression of BCL2 protein (PMID 30607903)
- [the compound co-treated with bisphenol A] results in increased expression of BCL2 mRNA (PMID 24781736)
- [the compound co-treated with Dietary Fats] results in decreased expression of BCL2 mRNA (PMID 34610774)
- [the compound co-treated with Dietary Fats] results in decreased expression of BCL2 protein (PMID 34610774, 39579577)
- [the compound co-treated with Ethinyl Estradiol] results in increased expression of BCL2 mRNA (PMID 24781736)
- [the compound co-treated with octylphenol] results in increased expression of BCL2 mRNA (PMID 24781736)
- the compound inhibits the reaction [Cisplatin results in increased expression of BCL2 protein] (PMID 25665769)
- Valsartan inhibits the reaction [the compound results in decreased expression of BCL2 protein] (PMID 29266779)
- Chlorpyrifos promotes the reaction [the compound results in increased expression of BCL2L11 mRNA] (PMID 33524429)
- 5-Methoxypsoralen inhibits the reaction [the compound results in decreased expression of BDNF protein] (PMID 34428446)
- Tadalafil inhibits the reaction [the compound results in decreased expression of BDNF protein] (PMID 34428446)
- 5-Methoxypsoralen inhibits the reaction [the compound results in decreased expression of BECN1 protein modified form] (PMID 34428446)
- HU 308 inhibits the reaction [the compound results in decreased expression of BECN1 protein] (PMID 30459625)
- Tadalafil inhibits the reaction [the compound results in decreased expression of BECN1 protein modified form] (PMID 34428446)
- Calcitriol inhibits the reaction [[the compound co-treated with Dietary Fats] results in decreased expression of BGLAP protein] (PMID 33450223)
- [the compound co-treated with Dietary Fats] results in decreased expression of BGLAP protein (PMID 33450223)
- [the compound co-treated with Diethylhexyl Phthalate] results in decreased expression of BHLHA15 mRNA (PMID 31606821)
- [the compound co-treated with Dietary Fats] affects the expression of BHMT mRNA (PMID 29127188)
- [the compound co-treated with Dietary Fats] results in increased expression of BMAL1 mRNA (PMID 29127188)
- Diethylhexyl Phthalate inhibits the reaction [[the compound co-treated with Dietary Fats] results in increased expression of CACNA1B mRNA] (PMID 33484791)
- [the compound co-treated with Dietary Fats] results in increased expression of CACNA1B mRNA (PMID 33484791)
- [bisphenol A co-treated with the compound] results in decreased expression of CACNA1C mRNA (PMID 29935216)
- [octylphenol co-treated with the compound] results in decreased expression of CACNA1C mRNA (PMID 29935216)
- Diethylhexyl Phthalate inhibits the reaction [[the compound co-treated with Dietary Fats] results in increased expression of CACNA1S mRNA] (PMID 33484791)
- [the compound co-treated with Dietary Fats] results in increased expression of CACNA1S mRNA (PMID 33484791)
- [the compound co-treated with Diethylhexyl Phthalate] results in decreased expression of CACNA2D2 mRNA (PMID 31606821)
- Diethylhexyl Phthalate promotes the reaction [[the compound co-treated with Dietary Fats co-treated with Dietary Sugars] results in increased expression of CALM1 protein] (PMID 32303808)
- [the compound co-treated with Dietary Fats co-treated with Dietary Sugars] results in increased expression of CALM1 protein (PMID 32303808)
- myristoylated autocamtide-2-related inhibitory peptide inhibits the reaction [the compound results in increased phosphorylation of CAMK2A protein] (PMID 20424226)
- Resveratrol inhibits the reaction [the compound results in increased expression of and results in increased phosphorylation of and results in increased activity of CAMK2A protein] (PMID 20424226)
- the compound results in increased expression of and results in increased phosphorylation of and results in increased activity of CAMK2A protein (PMID 20424226)
- [the compound co-treated with Diethylhexyl Phthalate] results in decreased expression of CAMK2B mRNA (PMID 31606821)
- [the compound co-treated with Dietary Fats co-treated with Diethylhexyl Phthalate] results in increased expression of CAMP mRNA (PMID 33484791)
- [the compound co-treated with Diethylhexyl Phthalate] results in increased expression of CAP2 mRNA (PMID 31606821)
- Diethylhexyl Phthalate inhibits the reaction [[the compound co-treated with Dietary Fats] results in increased expression of CAPN8 mRNA] (PMID 33484791)
- [the compound co-treated with Dietary Fats] results in increased expression of CAPN8 mRNA (PMID 33484791)
- [the compound co-treated with Diethylhexyl Phthalate] results in decreased expression of CAR12 mRNA (PMID 31606821)
- [the compound co-treated with Diethylhexyl Phthalate] results in decreased expression of CAR4 mRNA (PMID 31606821)
- [aucubin co-treated with the compound co-treated with Dietary Fats] results in decreased cleavage of CASP1 protein (PMID 35961541)
- [Dietary Fats co-treated with the compound] results in increased expression of CASP1 protein (PMID 37473909)
- GSDMD protein affects the reaction [the compound results in increased cleavage of CASP1 protein] (PMID 34212273)
- loganin inhibits the reaction [[Dietary Fats co-treated with the compound] results in increased expression of CASP1 protein] (PMID 37473909)
- NLRP3 protein promotes the reaction [[the compound co-treated with Dietary Fats] results in increased activity of CASP1 protein] (PMID 27783111)
- [the compound co-treated with Dextran Sulfate] results in increased cleavage of CASP1 protein (PMID 34964214)
- [the compound co-treated with Dietary Fats] results in increased activity of CASP1 protein (PMID 27783111)
- [the compound co-treated with sodium arsenite] results in increased expression of and results in increased cleavage of CASP1 protein (PMID 39675543)
- the compound results in increased expression of and results in increased cleavage of CASP1 protein (PMID 34212273)
- FGF21 protein affects the reaction [the compound results in increased expression of CASP12 protein modified form] (PMID 23499715)
- ginsenoside Rg3 inhibits the reaction [[the compound co-treated with Dietary Fats] results in increased cleavage of CASP12 protein] (PMID 39579577)
- [the compound co-treated with Dietary Fats] results in increased cleavage of CASP12 protein (PMID 39579577)
- sulforaphane inhibits the reaction [the compound results in increased cleavage of CASP12 protein] (PMID 24967692)
- fatostatin promotes the reaction [the compound results in increased cleavage of CASP3 protein] (PMID 29420703)
- ginsenoside Rg3 inhibits the reaction [[the compound co-treated with Dietary Fats] results in increased cleavage of CASP3 protein] (PMID 39579577)
- linderalactone inhibits the reaction [the compound results in increased cleavage of CASP3 protein] (PMID 37757635)
- Metformin inhibits the reaction [the compound results in increased cleavage of CASP3 protein] (PMID 34649470)
- montelukast inhibits the reaction [the compound results in increased expression of CASP3 protein modified form] (PMID 27702591)
- NTN1 protein inhibits the reaction [the compound results in increased cleavage of CASP3 protein] (PMID 29059224)
- phillyrin inhibits the reaction [the compound results in increased cleavage of CASP3 protein] (PMID 34649470)
- Quercetin inhibits the reaction [the compound results in increased cleavage of CASP3 protein] (PMID 26887929)
- Resveratrol inhibits the reaction [the compound results in increased activity of CASP3 protein] (PMID 20424226)
- scutellarin inhibits the reaction [[the compound co-treated with Dietary Fats] results in increased expression of CASP3 mRNA] (PMID 34610774)
- scutellarin inhibits the reaction [[the compound co-treated with Dietary Fats] results in increased expression of CASP3 protein] (PMID 34610774)
- [the compound co-treated with bisphenol A] results in increased expression of CASP3 mRNA (PMID 29935216)
- [the compound co-treated with Dietary Fats co-treated with Diethylhexyl Phthalate] affects the cleavage of CASP3 protein (PMID 33484791)
- [the compound co-treated with Dietary Fats] results in increased cleavage of CASP3 protein (PMID 39579577)
- [the compound co-treated with Dietary Fats] results in increased expression of CASP3 mRNA (PMID 34610774)
- [the compound co-treated with Dietary Fats] results in increased expression of CASP3 protein (PMID 34610774)
- [the compound co-treated with NQO1 protein mutant form] results in increased expression of CASP3 protein modified form (PMID 23458895)
- [the compound co-treated with octylphenol] results in increased expression of CASP3 mRNA (PMID 29935216)
- the compound inhibits the reaction [Cisplatin results in increased expression of CASP3 protein] (PMID 25665769)
- the compound inhibits the reaction [Ethinyl Estradiol results in decreased expression of CASP3 mRNA] (PMID 29935216)
- sulforaphane inhibits the reaction [the compound results in increased cleavage of CASP3 protein] (PMID 24967692)
- ginsenoside Rg3 inhibits the reaction [[the compound co-treated with Dietary Fats] results in increased cleavage of CASP9 protein] (PMID 39579577)
- scutellarin inhibits the reaction [[the compound co-treated with Dietary Fats] results in increased expression of CASP9 mRNA] (PMID 34610774)
- scutellarin inhibits the reaction [[the compound co-treated with Dietary Fats] results in increased expression of CASP9 protein] (PMID 34610774)
- [the compound co-treated with Dietary Fats] results in increased cleavage of CASP9 protein (PMID 39579577)
- [the compound co-treated with Dietary Fats] results in increased expression of CASP9 mRNA (PMID 34610774)
- [the compound co-treated with Dietary Fats] results in increased expression of CASP9 protein (PMID 34610774)
- 2,5-dihydroxybenzoic acid inhibits the reaction [[the compound co-treated with Niacinamide] results in decreased activity of CAT protein] (PMID 37120126)
- Acrylamide promotes the reaction [the compound results in decreased activity of CAT protein] (PMID 34896238)
- Alendronate inhibits the reaction [the compound results in decreased activity of CAT protein] (PMID 30481507)
- aucubin inhibits the reaction [[the compound co-treated with Dietary Fats] results in decreased expression of CAT protein] (PMID 35961541)
- bergenin inhibits the reaction [[the compound co-treated with Dietary Fats] results in decreased expression of CAT protein] (PMID 37482253)
- [Dietary Fats co-treated with the compound] results in decreased activity of CAT protein (PMID 29988851)
- [Dietary Fats co-treated with the compound] results in decreased expression of CAT mRNA (PMID 33359794)
- Donepezil inhibits the reaction [the compound results in decreased activity of CAT protein] (PMID 30481507)
- ginsenoside Rg3 inhibits the reaction [[the compound co-treated with Dietary Fats] results in decreased expression of CAT protein] (PMID 39579577)
- Glucagon analog inhibits the reaction [[Dietary Fats co-treated with the compound] results in decreased activity of CAT protein] (PMID 29988851)
- Glyburide inhibits the reaction [the compound results in decreased expression of CAT protein] (PMID 26700463)
- Metformin inhibits the reaction [[the compound co-treated with Niacinamide] results in decreased activity of CAT protein] (PMID 37120126)
- pterostilbene inhibits the reaction [the compound results in decreased expression of CAT] (PMID 26700463)
- Resveratrol inhibits the reaction [the compound results in decreased expression of CAT protein] (PMID 26700463)
- rhodioloside inhibits the reaction [the compound results in decreased activity of CAT protein] (PMID 31682803)
- [the compound co-treated with Dextran Sulfate] results in decreased expression of CAT protein (PMID 34964214)
- [the compound co-treated with Dietary Fats] results in decreased activity of CAT protein (PMID 34610774)
- [the compound co-treated with Dietary Fats] results in decreased expression of CAT protein (PMID 35961541, 37482253, 39579577)
- [the compound co-treated with INS1 protein co-treated with Glutathione] affects the expression of CAT mRNA (PMID 25362599)
- [the compound co-treated with Niacinamide] results in decreased activity of CAT protein (PMID 37120126)
- sulforaphane inhibits the reaction [the compound results in decreased expression of CAT mRNA] (PMID 24967692)
- sulforaphane inhibits the reaction [the compound results in decreased expression of CAT protein] (PMID 24967692)
- [the compound co-treated with Dietary Fats] results in decreased expression of CBS mRNA (PMID 29127188)
- [the compound co-treated with Diethylhexyl Phthalate] results in decreased expression of CCKAR mRNA (PMID 31606821)
- 4-(4-(3-adamantan-1-ylureido)cyclohexyloxy)benzoic acid inhibits the reaction [the compound results in increased secretion of CCL2 protein] (PMID 21832210)
- [AM6545 co-treated with Perindopril] inhibits the reaction [the compound results in increased expression of CCL2 mRNA] (PMID 30184259)
- [AM6545 co-treated with Perindopril] inhibits the reaction [the compound results in increased expression of CCL2 protein] (PMID 30184259)
- bergenin inhibits the reaction [[the compound co-treated with Dietary Fats] results in increased secretion of CCL2 protein] (PMID 37482253)
- CCL2 affects the susceptibility to the compound (PMID 16374426)
- CEBPB protein inhibits the reaction [the compound results in increased expression of CCL2 protein] (PMID 29266779)
- [Dietary Fats co-treated with the compound] results in increased expression of CCL2 mRNA (PMID 29988851)
- [Dietary Fats co-treated with the compound] results in increased expression of CCL2 protein (PMID 27769711)
- EPHX2 gene mutant form inhibits the reaction [the compound results in increased secretion of CCL2 protein] (PMID 21832210)
- esculetin inhibits the reaction [[Dietary Fats co-treated with the compound] results in increased expression of CCL2 protein] (PMID 27769711)
- [fatostatin co-treated with the compound] results in increased expression of CCL2 protein (PMID 29420703)
- Glucagon analog inhibits the reaction [[Dietary Fats co-treated with the compound] results in increased expression of CCL2 mRNA] (PMID 29988851)
- stannous mesoporphyrin inhibits the reaction [4-(4-(3-adamantan-1-ylureido)cyclohexyloxy)benzoic acid inhibits the reaction [the compound results in increased secretion of CCL2 protein]] (PMID 21832210)
- [the compound co-treated with Dietary Fats] results in increased secretion of CCL2 protein (PMID 37482253)
- Valsartan inhibits the reaction [the compound results in increased expression of CCL2 protein] (PMID 29266779)
- AM6545 inhibits the reaction [the compound results in increased expression of CCL3 mRNA] (PMID 30184259)
- AM6545 promotes the reaction [Perindopril inhibits the reaction [the compound results in increased expression of CCL3 mRNA]] (PMID 30184259)
- Perindopril inhibits the reaction [the compound results in increased expression of CCL3 mRNA] (PMID 30184259)
- Perindopril promotes the reaction [AM6545 inhibits the reaction [the compound results in increased expression of CCL3 mRNA]] (PMID 30184259)
- CXCL12 protein inhibits the reaction [[Dietary Fats co-treated with the compound] results in increased expression of CCN2 protein] (PMID 34310909)
- [Dietary Fats co-treated with the compound] promotes the reaction [KLF15 gene mutant form results in increased expression of CCN2 protein] (PMID 34310909)
- [Dietary Fats co-treated with the compound] results in increased expression of CCN2 protein (PMID 34310909)
- KLF15 gene mutant form inhibits the reaction [CXCL12 protein inhibits the reaction [[Dietary Fats co-treated with the compound] results in increased expression of CCN2 protein]] (PMID 34310909)
- KLF15 gene mutant form promotes the reaction [[Dietary Fats co-treated with the compound] results in increased expression of CCN2 protein] (PMID 34310909)
- [the compound co-treated with Dietary Fats] results in increased expression of CCN2 protein (PMID 24707343)
- sulforaphane inhibits the reaction [[the compound co-treated with Dietary Fats] results in increased expression of CCN2 protein] (PMID 24707343)
- sulforaphane inhibits the reaction [the compound results in increased expression of CCN2 protein] (PMID 24967692)
- 5-Methoxypsoralen inhibits the reaction [the compound results in decreased expression of CCND1 mRNA] (PMID 34428446)
- Tadalafil inhibits the reaction [the compound results in decreased expression of CCND1 mRNA] (PMID 34428446)
- AM 251 inhibits the reaction [the compound results in decreased expression of CCND2 protein] (PMID 26967640)
- CNR1 protein promotes the reaction [the compound results in decreased expression of CCND2 protein] (PMID 26967640)
- [AM6545 co-treated with Perindopril] inhibits the reaction [the compound results in increased expression of CCR2 mRNA] (PMID 30184259)
- AM6545 inhibits the reaction [the compound results in increased expression of CCR2 mRNA] (PMID 30184259)
- Perindopril inhibits the reaction [the compound results in increased expression of CCR2 mRNA] (PMID 30184259)
- [the compound co-treated with Dietary Fats] results in increased expression of CD14 mRNA (PMID 29127188)
- AM6545 inhibits the reaction [the compound results in decreased expression of CD163 mRNA] (PMID 30184259)
- AM6545 promotes the reaction [Perindopril inhibits the reaction [the compound results in decreased expression of CD163 mRNA]] (PMID 30184259)
- Perindopril inhibits the reaction [the compound results in decreased expression of CD163 mRNA] (PMID 30184259)
- Perindopril promotes the reaction [AM6545 inhibits the reaction [the compound results in decreased expression of CD163 mRNA]] (PMID 30184259)
- [the compound co-treated with Diethylhexyl Phthalate] results in increased expression of CD200R1 mRNA (PMID 31606821)
- [the compound co-treated with Dietary Fats] results in increased expression of CD24A mRNA (PMID 29127188)
- Acrylamide inhibits the reaction [the compound results in increased expression of CD36 mRNA] (PMID 34896238)
- [the compound co-treated with Dietary Fats] results in increased expression of CD36 mRNA (PMID 29127188)
- AM6545 inhibits the reaction [the compound results in increased expression of CD68 mRNA] (PMID 30184259)
- AM6545 promotes the reaction [Perindopril inhibits the reaction [the compound results in increased expression of CD68 mRNA]] (PMID 30184259)
- Perindopril inhibits the reaction [the compound results in increased expression of CD68 mRNA] (PMID 30184259)
- Perindopril promotes the reaction [AM6545 inhibits the reaction [the compound results in increased expression of CD68 mRNA]] (PMID 30184259)
- Clodronic Acid inhibits the reaction [the compound results in increased expression of CD80 protein] (PMID 15892581)
- Clodronic Acid inhibits the reaction [the compound results in increased expression of CD86 protein] (PMID 15892581)
- [Diethylhexyl Phthalate co-treated with the compound co-treated with Dietary Fats] results in increased expression of CDCA2 mRNA (PMID 33484791)
- Diethylhexyl Phthalate inhibits the reaction [[the compound co-treated with Dietary Fats] results in decreased expression of CDCA2 mRNA] (PMID 33484791)
- [the compound co-treated with Dietary Fats] results in decreased expression of CDCA2 mRNA (PMID 33484791)
- [the compound co-treated with Dietary Fats co-treated with Diethylhexyl Phthalate] results in increased expression of CDCP3 mRNA (PMID 33484791)

Compound: Streptozocin (MeSH D013311)
